Source: MetaCyc pathway diagram

Processes:
1. H+ + oxalate => CO2 + formate
   catalysed by: OxdC

The pathway described above is: oxalate degradation V

Identifier: PWY-6698
